Generation of quinones and the activation of redox signaling pathway
Redox toxicology of environmental chemicals causing oxidative stress. Fuli Zheng, et al. Redox Biol. 2020 Jul;34:101475. PMC7327986, F4

The generation of quinones and the activation of redox signaling pathway. (A) Polyaromatic hydrocarbons, such as phenanthrene undergoes photo-oxidation in the environment or metabolic activation by enzymes, yielding its quinone. (B) 9,10-Phenanthraquinone (9,10-PQ) is reduced by enzymes such as NAD(P)H quinone dehydrogenase (NQO1) or aldo-keto reductase (AKR) to 9,10-dihydroxyphenanthrene (9,10-PQH2), which is conjugated with glucuronic acid by glucuronosyltransferases (UGT) and then excreted viamultidrug-associated proteins (MRP). 9,10-PQH2 is also able to react with superoxide (O2•–) to form its semiquinone radical (9,10-PQ•–) and hydrogen peroxide (H2O2). Alternatively, 9,10-PQ•– is generated by disproportionation reaction of 9,10-PQ with 9,10-PQH2. The 9,10-PQ•– produced interacts with molecular oxygen (O2) to form 9,10-PQ and O2•–. Thus, H2O2 during these redox cycle reactions of 9,10-PQ could activate redox signaling pathways mimicking endogenous H2O2.

Automatic matches of the figure's words to Homo sapiens gene names (unchecked): GABPA, NFE2L2, NQO1, SLC35A2, UGT1A, UGT1A1, UGT1A2P, UGT1A3, UGT1A4, UGT1A5, UGT1A6, UGT1A7, UGT1A8, UGT1A9, UGT1A10, UGT1A11P, UGT1A12P, UGT1A13P, UGT2A1, UGT2A2, UGT2A3, UGT2B4, UGT2B7, UGT2B10, UGT2B11, UGT2B15, UGT2B17, UGT2B24P, UGT2B25P, UGT2B26P, UGT2B27P, UGT2B28, UGT2B29P, UGT3A1, UGT3A2, UGT8, ABCC1, MARCKSL1, WLS
